Text mining of the figure suggests these Homo sapiens genes: CIT, RASA1

Caption: Glucose is the most highly consumed carbon substrate, and its entry initiates glycolysis, which contains several anabolic arms. The pentose phosphate pathway (PPP) directs glucose-derived glucose-6-phosphate (G6P) toward oxidative PPP where NADPH is generated. From ribulose-5-phosphate (Ru5P), the non-oxidative PPP continues, supplying building blocks for nucleotide biosynthesis and reversibly exchanging metabolites with glycolysis via fructose-6-phosphate (F6P) and glyceraldehyde-3-phosphate (GAP). Serine and glycine metabolism branches from 3-phosphoglycerate (3PG) and connects central carbon metabolism with one-carbon metabolism. The end product pyruvate can be converted to lactate or can enter the TCA cycle in the form of acetyl-CoA, which can also be derived from acetate under certain conditions. Glutamine is metabolized to glutamate and then α-ketoglutarate, which can enter the TCA cycle for replenishing anaplerosis or be reductively metabolized via a carboxylation reaction to fuel de novo lipogenesis. Various pathways are altered to sustain the uncontrolled proliferation exhibited by cancer cells. G6P, glucose-6-phosphate; F6P, fructose-6-phosphate; GAP, glyceraldehyde-3-phosphate; 3PG, 3-phosphoglycerate; R5P, ribose-5-phosphate; Akg, α-ketoglutarate; Cit, citrate; Ac-CoA, acetyl-CoA; Oxa, oxaloacetate.
Paper: Review of metabolic pathways activated in cancer cells as determined through isotopic labeling and network analysis. Wentao Dong, et al. Metab Eng. ;43(Pt B):113-124. PMC5552450, Figure 1
Pathway figure: Review of metabolic pathways activated in cancer cells as determined through isotopic labeling and network analysis
